CYP4A22
Organism: Homo sapiens
Identifier: Q5TCH4
Protein name: Cytochrome P450 4A22

Regulation collected from pathway and interaction resources:
Signalling regulators without a cited paper, each activates CYP4A22: PPARA, RXRA, RXRB, RXRG [Wang]

Intercellular roles and location: intracellular, receptor, transmembrane